Phr regulon
Methanosaeta thermophila PT, RegPrecise 3

Biological process: Heat shock response
Regulator family: ArsR
Regulator locus tag: Mthe_0612
Regulog: Phr - Methanosarcinales
Regulator type: Transcription factor
Regulation mode: repressor
Size: 2 genes in 1 operons
Method: comparative genomics reconstruction; positions are relative to the first gene's start codon

Regulated operons:
Operon phr-vat
  Sites: ATATCTAACTTTTTGTTACTAAC at -56 (score 5.5); GTTACTAACCATCAGTTATGATT at -42 (score 5)
  phr (Mthe_0612): Heat shock response regulator Phr, ArsR family
  vat (Mthe_0613): ATPase, AAA+ family
